Pathway diagram and expression heat map of structural and regulatory genes related to the GSH metabolism
Evolution of Duplicated Glutathione Metabolic Pathway in Gossypium hirsutum and Its Response to UV‐B Stress. Xiaolin Song, et al. Ecol Evol. 2024 Nov;14(11). PMC11575938, F6

Pathway diagram and expression heat map of structural and regulatory genes related to the GSH metabolism. Pathway diagram shows 12 key enzymes in the GSH metabolic pathway; heat map shows structural genes with significantly differential expression under UV‐B stress

Text mining of the figure suggests these Homo sapiens genes: GGCT, LAP, ACP2, TGFB1, PICALM, LAP3, PDON2, DECR1, H6PD, IDH1, IDH2, GGT1, GGTLC5P, GGTLC3, GGT2P, GGTLC4P, GCLC, GCA, GMCL1, GMCL2, GNAS, GNAL, GPX1, GPX2, GPX3, GPX4, GPX5, GPX6, GPX7, GPX8, SLCO6A1, GSTK1, GSTA1, GSTA2, GSTA3, GSTA4, GSTA5, GSTM1, GSTM2, GSTM3, GSTM4, GSTM5, GSTO1, GSTO2, GSTP1, GSTT1, GSTT2, GSTZ1, GSTT2B
